CYP51A1: pathway-derived functional interactions
Reactome functional interaction network. Organism: Homo sapiens.

- CYP51A1 is acted on by [expression control] SREBF1, SREBF2.